pappab (ZFIN:ZDB-GENE-060526-71)
Organism: Danio rerio
Type: Gene Ontology causal activity model

Annotated activities:
- pappab acts causally upstream of or within chordate embryonic development [PMID 23430244]
- pappab has peptidase activity [PMID 23430244]